Curated chemical-gene interactions, Comparative Toxicogenomics Database
Organism: Danio rerio

Interactions in context:
- the compound binds to and results in decreased activity of KCNH2 protein (PMID 14678746)

Compound: Terfenadine (MeSH D016593)
